Relations of Homo sapiens ARAP1 in Comparative Toxicogenomics Database, through Pathway Commons
This database curates links between chemicals and genes. Its gene-to-gene pairs are inferred by rule, often only because both genes are linked to the same chemical, so the cited papers may not show a direct effect.

ARAP1 has its expression controlled by ARAP1-AS1 [PMID 33656867]; ARAP1-AS2 [PMID 33656867]; FGF2 [PMID 37664457]; PPARA [PMID 19710929].
ARAP1 is affected by 2,2',4,4'-Tetrabromodiphenyl ether [PMID 31675489]; 2,4,6-tribromophenol [PMID 31675489]; 2,4-dibromophenyl 2,4,6-tribromophenyl ether [PMID 31675489]; 3,3',5,5'-tetrabromobisphenol A [PMID 31675489]; 4,4'-sulfonyldiphenol [PMID 31601247]; Arsenic [PMID 25304211]; CGP 52608 [PMID 28238834]; FR900359 [PMID 37730182]; Salinomycin [PMID 19682730]; acrolein [PMID 32699268]; acrylamide [PMID 32763439]; aflatoxin B1 [PMID 30157460]; all-trans-retinoic acid [PMID 33167477]; alpha-pinene [PMID 32699268]; atrazine [PMID 22378314, 25929836]; benzo[a]pyrene [PMID 27901495]; bisphenol A [PMID 29275510, 30951980, 31675489, 33376534]; caffeine [PMID 35688186]; cisplatin [PMID 27392435]; cyclosporin A [PMID 27989131]; decabromodiphenyl ether [PMID 31675489]; doxorubicin [PMID 29803840]; entinostat [PMID 27188386]; ethyl methanesulfonate [PMID 23649840]; formaldehyde [PMID 23649840].
ARAP1 is affected by ivermectin [PMID 32959892]; methyl methanesulfonate [PMID 23649840]; nickel atom [PMID 23195993]; ozone [PMID 32699268, 35430440]; perfluorooctanoic acid [PMID 26879310]; pirinixic acid [PMID 19710929]; urethane [PMID 28818685]; valproic acid [PMID 29154799]; volatile organic compound [PMID 32699268]; zoledronic acid [PMID 20977926].
ARAP1 is in a complex with RORA.